Organism: Acinetobacter baumannii AB0057
Source: RegPrecise 3
Regulator type: Transcription factor
Size: 1 genes in 1 operons
Method: comparative genomics reconstruction; positions are relative to the first gene's start codon

Regulated operons:
- AB57_3895. Site: TTCTGTGCTGC-(18)-ATCTGTACTGG at -208 (score 8.2). Genes: AB57_3895: hypothetical protein.

Regulon: ACIAD3613 regulon
Regulator family: GntR/MocR
Regulator locus tag: AB57_3892
Regulog: ACIAD3613 - Moraxellaceae
